MNXR120573: reaction in the MetaNetX namespace

Reaction: lyngbyatoxin A (MNXM1100473) + H(+) (MNXM1) + O2 (MNXM735438) + NADPH (MNXM738702) = lyngbyatoxin C (MNXM1100580) + NADP(+) (MNXM5) + H2O (WATER)
Mass and charge balanced.
EC numbers: 1.14.13

The same reaction in each source database:
- MetaCyc RXN-17006: lyngbyatoxin A + dioxygen + NADPH + H+ => lyngbyatoxin C + H2O + NADP+
- ModelSEED rxn43631: NADPH + O2 + H+ + lyngbyatoxin A = H2O + NADP + lyngbyatoxin C
